Relations of Homo sapiens CDH2 in PhosphoSitePlus, through Pathway Commons

CDH2 has its phosphorylation controlled by SRC [PMID 16371504, 28163245].